salivaricin CRL1328 α peptide, salivaricin CRL1328 β peptide biosynthetic gene cluster from Lactobacillus salivarius (MIBiG BGC0000624)

Organism: Lactobacillus salivarius (NCBI taxon 1624)
Biosynthetic class: ribosomal, RiPP
Locus: EF592482.1
Annotation: completeness unknown, quality questionable.

Compounds
salivaricin CRL1328 α peptide
salivaricin CRL1328 β peptide

Genes, in cluster order
ABQ84440.1 (53 aa, - strand): putative peptide
ABQ84441.1 (85 aa, + strand): bacteriocin-like prepeptide
ABQ84442.1 (64 aa, + strand): salivaricin CRL1328 alpha peptide. predicted role: biosynthetic; domains Bacteriocin_IIc
ABQ84443.1 (68 aa, + strand): salivaricin CRL1328 beta peptide. predicted role: biosynthetic; domains Bacteriocin_IIc
ABQ84444.1 (55 aa, + strand): putative salivaricin immunity protein
ABQ84445.1 (38 aa, + strand): salivaricin induction peptide
ABQ84446.1 (429 aa, + strand): sensory transduction histidine kinase
ABQ84447.1 (264 aa, + strand): salivaricin response regulator
ABQ84448.1 (79 aa, + strand): hypothetical membrane protein
ABQ84449.1 (719 aa, + strand): salivaricin ABC-transporter. predicted role: biosynthetic; domains Peptidase_C39, TIGR01193
ABQ84450.1 (384 aa, + strand): salivaricin export accesory protein. predicted role: transport
ABQ84451.1 (76 aa, + strand): hypothetical protein

References: PMID 19591924